Text mining of the figure suggests these Homo sapiens genes: C1S, C1R, C2, C3, C5

Caption: Classical complement pathway inhibition with sutimlimab. The lectin and alternative pathways remain unaffected
Paper: Sutimlimab in Patients With Cold Agglutinin Disease (CAD): Results From a Managed Access Program. Sandra Maria Frey, et al. Eur J Haematol. 2025 Dec 21;116(4). PMC12958787, F1
Pathway figure: Classical complement pathway inhibition with sutimlimab
